Reaction: (2S)-2-hydroxyphytanate + O2 = H2O2 + 2-oxophytanate
Mass and charge balanced.

The same reaction in each source database:
- KEGG: L-2-Hydroxyphytanate + Oxygen <=> 2-Oxophytanate + Hydrogen peroxide
- MetaCyc: L-2-hydroxyphytanate + dioxygen => 2-oxophytanate + hydrogen peroxide
- Rhea: (2S)-2-hydroxyphytanate + O2 = 2-oxophytanate + H2O2
- ModelSEED: O2 + L-2-Hydroxyphytanate = H2O2 + 2-Oxophytanate

Names: L-2-hydroxyphytanate:oxygen 2-oxidoreductase; R07151; hydroxyphytanate oxidase
EC numbers: 1.1.3.27 (hydroxyphytanate oxidase)
Source identifiers: KEGG R07151, MetaCyc HYDROXYPHYTANATE-OXIDASE-RXN, Rhea 21680, ModelSEED rxn04949
MetaNetX MNXR110850
